Gene set: MARCHIVE_3H_PNP+P-WT+P_DN
Species: Arabidopsis thaliana
Database: PlantGSEA
Description: Down-regulated by pnp1-1 +P vs WT +P in three hours (Table S3 PubmedID:19710229)
Collection: Literature

Genes (457):
5PTASE13, AAP6, ABCC14, ACR1, AGL20, AGL24, AGL87, AGP14, AGP4, AILP1, AIRP2, AKN2, APC1, APK, APL1, APS3, ARF11, AT1G03400, AT1G05540, AT1G06100, AT1G06830, AT1G10900, AT1G11410, AT1G12320, AT1G12990,
AT1G13650, AT1G14250, AT1G17970, AT1G18010, AT1G18360, AT1G19330, AT1G20030, AT1G20640, AT1G21065, AT1G21500, AT1G22140, AT1G22160, AT1G22690, AT1G24330, AT1G26130, AT1G26920, AT1G29430, AT1G29450, AT1G29500, AT1G29700, AT1G31335, AT1G31550, AT1G31690, AT1G32220, AT1G33170,
AT1G33340, AT1G34570, AT1G47410, AT1G49230, AT1G49750, AT1G49975, AT1G50280, AT1G51080, AT1G51340, AT1G51400, AT1G51805, AT1G52510, AT1G52870, AT1G53870, AT1G53885, AT1G56670, AT1G61260, AT1G62250, AT1G64355, AT1G64360, AT1G64370, AT1G65230, AT1G66890, AT1G67860, AT1G67865,
AT1G67870, AT1G68600, AT1G68810, AT1G69360, AT1G69523, AT1G69526, AT1G70420, AT1G70820, AT1G70900, AT1G70985, AT1G71480, AT1G73470, AT1G73655, AT1G73700, AT1G74640, AT1G75460, AT1G75880, AT1G76020, AT1G76350, AT1G76960, AT1G77090, AT1G78020, AT1G78995, AT2G01870, AT2G01990,
AT2G03310, AT2G03550, AT2G04850, AT2G05310, AT2G07675, AT2G07707, AT2G12400, AT2G14860, AT2G16990, AT2G17280, AT2G17300, AT2G18890, AT2G20500, AT2G21380, AT2G21830, AT2G22610, AT2G27290, AT2G28870, AT2G29670, AT2G30540, AT2G31040, AT2G32160, AT2G32500, AT2G34060, AT2G34190,
AT2G35260, AT2G35760, AT2G38300, AT2G38740, AT2G39850, AT2G40435, AT2G40460, AT2G41090, AT2G42190, AT2G42220, AT2G42390, AT2G43550, AT2G44300, AT2G46100, AT2G47880, AT3G01750, AT3G01810, AT3G01960, AT3G03870, AT3G05640, AT3G06160, AT3G07310, AT3G08920, AT3G09050, AT3G09160,
AT3G09540, AT3G10060, AT3G13650, AT3G13690, AT3G13980, AT3G15570, AT3G15780, AT3G17640, AT3G18500, AT3G18800, AT3G19370, AT3G19400, AT3G19480, AT3G19620, AT3G19680, AT3G20300, AT3G20450, AT3G23080, AT3G23470, AT3G25670, AT3G26490, AT3G26960, AT3G28420, AT3G29760, AT3G44020,
AT3G45230, AT3G46370, AT3G46490, AT3G48970, AT3G50340, AT3G50790, AT3G50910, AT3G51150, AT3G51500, AT3G51510, AT3G51750, AT3G52900, AT3G53100, AT3G55760, AT3G56810, AT3G59490, AT3G59680, AT3G60380, AT3G61950, AT3G62160, AT3G62630, AT4G00880, AT4G01460, AT4G02850, AT4G03100,
AT4G04340, AT4G09560, AT4G09890, AT4G10000, AT4G12980, AT4G13800, AT4G17360, AT4G18440, AT4G19830, AT4G26790, AT4G27390, AT4G27700, AT4G28150, AT4G28160, AT4G28180, AT4G29070, AT4G32590, AT4G35270, AT4G35320, AT4G37240, AT4G38950, AT4G39970, AT5G01880, AT5G02160, AT5G02540,
AT5G02550, AT5G03050, AT5G03140, AT5G03350, AT5G03370, AT5G04080, AT5G05090, AT5G06480, AT5G07580, AT5G11840, AT5G14970, AT5G16940, AT5G18760, AT5G22390, AT5G23750, AT5G25840, AT5G26220, AT5G26330, AT5G27280, AT5G28910, AT5G37360, AT5G37790, AT5G40500, AT5G41140, AT5G42250,
AT5G44400, AT5G44410, AT5G44680, AT5G44720, AT5G45650, AT5G48370, AT5G48460, AT5G50130, AT5G50740, AT5G53500, AT5G55400, AT5G55520, AT5G57040, AT5G59000, AT5G59050, AT5G59130, AT5G59350, AT5G60930, AT5G61340, AT5G61350, AT5G61660, AT5G62550, AT5G63060, AT5G63710, AT5G65480,
AT5G65840, AT5G66080, AT5G66800, ATK3, ATL5, BAM5, BAM6, BAS1, BBX14, BGLU33, BGLU8, BHLH32, BOR5, BZIP34, c-NAD-MDH3, CB5-C, CCB3, CDS1, CHR23, CHX20, CLE26, CLE9, CLV1, COR314-TM2, COR413IM1,
CRF8, CRK21, CRK4, CRN, CRR1, CRR3, CYCD1;1, CYP71B28, CYP71B35, CYP79B3, D27, DBE1, DML1, DMP2, DWF4, ENODL9, ETP1, EXLB1, EXPB3, FAF3, FBA7, Fes1B, FHY1, FLA12, FOLB1,
FRO8, FTRA2, GA2, GA3OX1, GATL7, GGH2, GLC, GPRI1, GRF11, GSL04, HAT14, HAT2, HAT3, HB-8, HCF243, HTA12, IAA1, ICS2, IQD6, IRX1, ISA1, J20, KAT1, LAC11, Lhca6,
LHCB6, LHT2, LOV1, LrgB, LSF2, LSU2, MAKR1, MAKR3, MEE3, MES12, MES18, MFP1, MRH1, MYB47, MYB76, MYR1, NdhL, NdhN, NdhS, NGA2, NHX2, NIK2, OZS1, PERK10, PETE1,
PMAT2, PMSR2, PnsB4, PnsB5, PnsL1, PnsL2, PnsL4, POR C, PORB, PP2CA, PRE1, PRR1, PSAD-1, PSAD-2, PSAE-2, PSAH-1, PSAH2, PSBP-2, PSBTN, PTAC16, PTR4, PUB26, PUB9, RAB18, RAB7A,
RBL, RCAR1, RCP1, RGF6, RGF9, RIF10, RK1, RL6, RNS3, ROPGEF6, RR14, RTL2, SAUR23, SAUR27, SAUR63, SAUR68, SBTI1.1, scpl20, SDD1, SEP4, SEX4, SHA1, SHY2, SNC4, SNZ,
SOFL1, SPL9, SQE2, SUC2, SULTR2;1, SUVR2, SWEET4, TAR2, TBL6, TCP11, TCP17, TCP2, TED6, TET3, Tic62, TKPR2, TMT2, TOE3, TPPE, TPPH, TPPJ, TRANS11, TRFL1, TRXF1, TRXF2,
UMAMIT47, VAMP726, XIP1, XK-1, XPL1, ZFP7, ZIP7
